DNA repair map: FANCONI
Atlas of Cancer Signalling Network. Organism: Homo sapiens.

Fanconi pathway repairs intra-chormasonal lesions (ICL) by multi-step procedure and requires activity of several DNA repair pathways. The recognition of the damage is done by the Fanconi core complex that is unique for the pathway. For further steps, protein complexes involved in HR, TLS and NER are sequentially recruited. The major characteristic of the pathway is there are no other recognition complexes that capable to recognize ICLs and coordinate the acidity of the down-stream steps except the Fanconi core complex. PMID:22258607 PMID:22918414 PMID:23444773 ======== References ========

Reactions and influences:
- Fanconi_DNA_st2 gene [Nucleus] => Fanconi_DNA_st3 gene [Nucleus] (catalysed by MRE11*/NBS*/RAD50 (MRE11 {active}:RAD50:NBS1 {phosphorylated at S343}) [Nucleus], BLM {active}:HES1:FANCL {active}:FAAP100:FANCB:FANCE {phosphorylated at S376, phosphorylated at T346}:FANCF:FANCC:FANCA {phosphorylated}:FANCM {active}:FAAP24:FAAP20:FANCG {phosphorylated at S7} [Nucleus], RPA2:RPA1:RPA3 [Nucleus], WRN [Nucleus]; MRN complex co-locolises at the FA foci and modulates propagation of ICL repair by Fanconi RPA is required for the replication fork block and remodeling toward DNA repair: For role of SNM1B in Fanconi and S-phase checkpoint; PMID 15136767, 19622404, 18469862)
- FANCD2 [Nucleus] => FANCD2 {phosphorylated} [Nucleus] (catalysed by CHEK1 {phosphorylated, active} [Nucleus], ATR {phosphorylated, active} [Nucleus], MRE11*/NBS*/RAD50 (MRE11 {active}:RAD50:NBS1 {phosphorylated at S343}) [Nucleus], BLM {active}:HES1:FANCL {active}:FAAP100:FANCB:FANCE {phosphorylated at S376, phosphorylated at T346}:FANCF:FANCC:FANCA {phosphorylated}:FANCM {active}:FAAP24:FAAP20:FANCG {phosphorylated at S7} [Nucleus]; requires Fanconi_DNA_st1 gene [Nucleus]; stimulated by NBS1 {phosphorylated at S343} [Nucleus]; Link between cell cycle and activation of Fanconi pathway NBS1 is required for FANCD2 phosphorylation and relocation into the FA core complex:; PMID 18931676, 19686080, 14988723)
- Fanconi_DNA_st3 gene [Nucleus] => Fanconi_DNA_st4 gene [Nucleus] (modulated by FANCA {phosphorylated} [Nucleus], FANCD2 {ubiquitinated at K561, phosphorylated} [Nucleus], MRE11*/NBS*/RAD50 (MRE11 {active}:RAD50:NBS1 {phosphorylated at S343}) [Nucleus]; catalysed by EME1/MSH2/MSH3/MUS81/SNM1B (MSH3:MSH2:EME1:MUS81:SNM1B) [Nucleus], ERCC1/PMS2/MLH1/XPF (PMS2:MLH1:XPF:ERCC1) [Nucleus], FANCJ:PMS2:MLH1 [Nucleus]; stimulated by FANCJ [Nucleus]; Link between HR, NER to Fanconi anemia pathway. For ERCC1/XPF: For MUS81/Eme1: :G FANCA modulates XPF function: MRN complex, FANCD2 and SNM1B are modulators of the DNA to release stalled fork: PMD:19622404; PMID 19686080, 10882712, 19805513, 17036055)
- Fanconi_DNA_st4 gene [Nucleus] => Fanconi_DNA_st5 gene [Nucleus] (catalysed by REV1 [Nucleus], POLZ [Nucleus], POLN:FANCD2 {ubiquitinated at K561, phosphorylated}:FANCI {ubiquitinated at K523, phosphorylated} [Nucleus], POLQ:HEL308 [Nucleus]; modulated by BRCA2:FANCJ {active}:FANCN:FANCD2 {phosphorylated}:FANCI {phosphorylated}:BRCA1:RPA2:RPA3:RPA1 [Nucleus]; stimulated by BLM {active}:HES1:FANCL {active}:FAAP100:FANCB:FANCE {phosphorylated at S376, phosphorylated at T346}:FANCF:FANCC:FANCA {phosphorylated}:FANCM {active}:FAAP24:FAAP20:FANCG {phosphorylated at S7} [Nucleus]; POLH activates D-loop extention PoLN:HEL308* participate in HR and Fanconi. PolN:FANCD2:FANCI complex activate HR: Presence of FA core complex is essential for thePolZ/Rev1 activity: PoLQ/HEL308 in Fancon:; PMID 19686080, 16337602, 18448394, 18472307)
- Fanconi_DNA_st5 gene [Nucleus] => TC-NER_GG-NER_DNA_st4 gene [Nucleus] (Link between Fanconi pathway and NER. Fanconi pathway is a coordination of NER, TLS and HR; PMID 19686080, 22615860)
- TC-NER_GG-NER_DNA_st4 gene [Nucleus] + dNTPs [Nucleus] => TC-NER_GG-NER_DNA_st5 gene [Nucleus] (catalysed by CHTF18/PCNA/POLD*/POLE*/POLK/RFC/RPA1/RPA2/RPA3/XRCC1 (PCNA:RFC:POLE {active}:POLD {active}:CHTF18:POLK {active}:XRCC1 {phosphorylated}:RPA3:RPA1:RPA2 {phosphorylated}) [Nucleus])
- TC-NER_GG-NER_DNA_st5 gene [Nucleus] => TC-NER_GG-NER_DNA_st6 gene [Nucleus] (catalysed by LIG1 [Nucleus], XRCC1 {phosphorylated}:LIG3 [Nucleus])
- TC-NER_GG-NER_DNA_st6 gene [Nucleus] => Repaired_DNA gene [Nucleus] (several steps; reactionType:is.a)
- FANCD2 {phosphorylated} [Nucleus] => FANCD2 {ubiquitinated at K561, phosphorylated} [Nucleus] (catalysed by BLM {active}:HES1:FANCL {active}:FAAP100:FANCB:FANCE {phosphorylated at S376, phosphorylated at T346}:FANCF:FANCC:FANCA {phosphorylated}:FANCM {active}:FAAP24:FAAP20:FANCG {phosphorylated at S7} [Nucleus], UBE2T {active} [Nucleus]; modulated by G1 phase [Nucleus]; S phase checkpoint controls and induces FANCD2 monoubiquitusation to start Fanconi and HR; PMID 12239151)
- FANCD2 {ubiquitinated at K561, phosphorylated} [Nucleus] + FANCI {ubiquitinated at K523, phosphorylated} [Nucleus] => FANCI {ubiquitinated at K523, phosphorylated}:FANCD2 {ubiquitinated at K561, phosphorylated} [Nucleus] (association)
- FANCD2 {ubiquitinated at K561, phosphorylated} [Nucleus] => FANCD2 {phosphorylated} [Nucleus] (catalysed by UAF1:USP1 {phosphorylated} [Nucleus])
- FANCI {ubiquitinated at K523, phosphorylated}:FANCD2 {ubiquitinated at K561, phosphorylated} [Nucleus] + BRCA1 {phosphorylated at S988, phosphorylated at S1387, phosphorylated at S1423, phosphorylated at S1497, phosphorylated at S1524, active} [Nucleus] + BRCA2 [Nucleus] + NBS1 {phosphorylated at S343} [Nucleus] + RAD51 [Nucleus] + PCNA [Nucleus] + H2AFX {phosphorylated at S139, ubiquitinated} [Nucleus] + TIP60 [Nucleus] => BRCA1/BRCA2/FANCD2/FANCI/H2AX*/NBS*/PCNA/RAD51/Tip60 (BRCA2:BRCA1:PCNA:H2AFX {phosphorylated at S139, ubiquitinated}:RAD51:TIP60:FANCD2 {ubiquitinated at K561, phosphorylated}:FANCI {ubiquitinated at K523, phosphorylated}:NBS1 {phosphorylated at S343}) [Nucleus] (association; Fanconi recognition complex as FA core complex recruits NER, HR, TLS proteins that collectively repair the ICL. If Fanconi proteins participating in the recognition are dysactivated, there is no any other mechanism to recognize ILSs, therefore, even if NER, HR and TLS are correct, they will not perform the repair without core Fanconi proteins.; PMID 19686080)
- BRCA1 {phosphorylated at S988, phosphorylated at S1387, phosphorylated at S1423, phosphorylated at S1497, phosphorylated at S1524, active} [Nucleus] + BRCA2 [Nucleus] + FANCJ [Nucleus] + RPA2:RPA1:RPA3 [Nucleus] + FANCN [Nucleus] + FANCI {ubiquitinated at K523, phosphorylated}:FANCD2 {ubiquitinated at K561, phosphorylated} [Nucleus] => FANCI {ubiquitinated at K523, phosphorylated}:FANCD2 {ubiquitinated at K561, phosphorylated}:BRCA2:BRCA1:FANCJ {active}:FANCN:RPA1:RPA2:RPA3 [Nucleus] (association)
- FANCI {ubiquitinated at K523, phosphorylated}:FANCD2 {ubiquitinated at K561, phosphorylated} [Nucleus] + POLN [Nucleus] => POLN:FANCD2 {ubiquitinated at K561, phosphorylated}:FANCI {ubiquitinated at K523, phosphorylated} [Nucleus] (association)
- BRCA1/BRCA2/FANCD2/FANCI/H2AX*/NBS*/PCNA/RAD51/Tip60 (BRCA2:BRCA1:PCNA:H2AFX {phosphorylated at S139, ubiquitinated}:RAD51:TIP60:FANCD2 {ubiquitinated at K561, phosphorylated}:FANCI {ubiquitinated at K523, phosphorylated}:NBS1 {phosphorylated at S343}) [Nucleus] => BRCA1/BRCA2/FANCD2/FANCI/H2AX*/NBS*/PCNA/RAD51/Tip60 (FANCI {phosphorylated}:FANCD2 {phosphorylated}:BRCA2:BRCA1:PCNA:H2AFX {phosphorylated at S139, ubiquitinated}:RAD51:NBS1 {phosphorylated at S343}:TIP60) [Nucleus] (catalysed by UAF1:USP1 {phosphorylated} [Nucleus]; Fanconi pathway is regulated at two levels:1. FANCD2 and FANCI uiquitination by UBE2T for Fanconi foci association. Followed by FANCD2 and FANCI DE-uiquitination by USP1/UAF1 to allow the repair process:; PMID 19217432, 18082604, 19075014, 18082605, 19264559)
- FANCI {ubiquitinated at K523, phosphorylated}:FANCD2 {ubiquitinated at K561, phosphorylated}:BRCA2:BRCA1:FANCJ {active}:FANCN:RPA1:RPA2:RPA3 [Nucleus] => BRCA2:FANCJ {active}:FANCN:FANCD2 {phosphorylated}:FANCI {phosphorylated}:BRCA1:RPA2:RPA3:RPA1 [Nucleus] (catalysed by UAF1:USP1 {phosphorylated} [Nucleus]; Fanconi pathway is regulated at two levels:1. FANCD2 and FANCI uiquitination by UBE2T for Fanconi foci association. Followed by FANCD2 and FANCI DE-uiquitination by USP1/UAF1 to allow the repair process:; PMID 19217432, 18082604, 19075014, 18082605, 19264559)
- FANCI {phosphorylated} [Nucleus] => FANCI {ubiquitinated at K523, phosphorylated} [Nucleus] (catalysed by BLM {active}:HES1:FANCL {active}:FAAP100:FANCB:FANCE {phosphorylated at S376, phosphorylated at T346}:FANCF:FANCC:FANCA {phosphorylated}:FANCM {active}:FAAP24:FAAP20:FANCG {phosphorylated at S7} [Nucleus], UBE2T {active} [Nucleus])
- FANCI {ubiquitinated at K523, phosphorylated} [Nucleus] => FANCI {phosphorylated} [Nucleus] (catalysed by UAF1:USP1 {phosphorylated} [Nucleus])
- FANCE [Nucleus] => FANCE {phosphorylated at S376, phosphorylated at T346} [Nucleus] (catalysed by CHEK1 {phosphorylated, active} [Nucleus], CHEK2 {phosphorylated, active} [Nucleus]; Link between cell cycle and activation of Fanconi pathway; PMID 18931676, 19686080, 17296736)
- FANCC [Nucleus] + FANCE {phosphorylated at S376, phosphorylated at T346} [Nucleus] + FANCF [Nucleus] => FANCC:FANCF:FANCE {phosphorylated at S376, phosphorylated at T346} [Nucleus] (association)
- FANCA {phosphorylated}:FANCG {phosphorylated at S7} [Nucleus] + FANCC:FANCF:FANCE {phosphorylated at S376, phosphorylated at T346} [Nucleus] + FAAP24:FANCM {active} [Nucleus] + FAAP100/FANCB/FANCL (FANCB:FANCL:FAAP100) [Nucleus] + BLM [Nucleus] + HES1 [Nucleus] + FAAP20 [Nucleus] => BLM {active}:HES1:FANCL {active}:FAAP100:FANCB:FANCE {phosphorylated at S376, phosphorylated at T346}:FANCF:FANCC:FANCA {phosphorylated}:FANCM {active}:FAAP24:FAAP20:FANCG {phosphorylated at S7} [Nucleus] (association)
- Intact_DNA gene [Nucleus] => Fanconi_DNA_st1 gene [Nucleus] (catalysed by UV [Nucleus], Interstrand crosslinking agents [Nucleus], Replication error [Nucleus], Topoisomerase inhibitors [Nucleus]; http://dnatraffic.ibb.waw.pl/classification/dna_damages For Fanconi Fanconi is activated by interstrand crosslinking agents Topoisomerate inhibitors bloch double strand DNA repair by HR, C_NHEJ and Fanconi pathways For HR; PMID 17145857, 23444773, 21948210, 21701511, 23259582, 22123462, 20693240, 21414716, 23157317)
- ATM [Nucleus] => ATM {phosphorylated at S1981, phosphorylated at S367, phosphorylated at S1893, active} [Nucleus] (stimulated by MLH1:PMS2 [Nucleus]; modulated by MRE11*/NBS*/RAD50 (MRE11 {active}:RAD50:NBS1 {phosphorylated at S343}) [Nucleus]; catalysed by ATM [Nucleus], CDK5 [Nucleus]; requires Fanconi_DNA_st1 gene [Nucleus]; Auto-phosphorylation of ATM in response to DNA DSB: Amplification of ATM auto-phosphorylation by the complex ATM:MRNcomplex:H2AX:MDC1CDK5 phosphorylates and activates ATM; PMID 16332722, 17303408, 12556884, 16858402, 19151707)
- ATR [Nucleus] => ATR {phosphorylated, active} [Nucleus] (stimulated by MLH1:PMS2 [Nucleus], Fanconi_DNA_st1 gene [Nucleus]; ATR binds stalled fork and phosphorylates CHK1 that activates checkpoint, stops cell cycle; PMID 16332722, 15136767)
- Fanconi_DNA_st1 gene [Nucleus] => Fanconi_DNA_st2 gene [Nucleus] (catalysed by FAAP24:FANCM {active} [Nucleus])
- FAAP24 [Nucleus] + FANCM [Nucleus] => FAAP24:FANCM {active} [Nucleus] (association; requires Fanconi_DNA_st1 gene [Nucleus])
- SMARCAL1 [Nucleus] => SMARCAL1 {phosphorylated} [Nucleus] (catalysed by ATM {phosphorylated at S1981, phosphorylated at S367, phosphorylated at S1893, active} [Nucleus], ATR {phosphorylated, active} [Nucleus], 2xDNA-PK {active} [Nucleus]; PMID 19841479, 19793861)
- FANCD2 [Nucleus] => FANCD2 {phosphorylated at S222} [Nucleus] (catalysed by ATM {phosphorylated at S1981, phosphorylated at S367, phosphorylated at S1893, active} [Nucleus]; ATM phosphotylates FANCD2 for S-phase checkpoint arrest in responce to IR.; PMID 12086603)
- BRCA1 [Nucleus] => BRCA1 {phosphorylated at S988, phosphorylated at S1387, phosphorylated at S1423, phosphorylated at S1497, phosphorylated at S1524, active} [Nucleus] (catalysed by ATR {phosphorylated, active} [Nucleus], ATM {phosphorylated at S1981, phosphorylated at S367, phosphorylated at S1893, active} [Nucleus], CHEK2 {phosphorylated, active} [Nucleus])
- RPA2:RPA1:RPA3 [Nucleus] + SMARCAL1 {phosphorylated} [Nucleus] => RPA complex:SMARCAL1 (RPA3:RPA1:SMARCAL1 {phosphorylated}:RPA2) [Nucleus] (association)
- FANCJ {phosphorylated at S990} [Nucleus] + BRCA1 {phosphorylated at S988, phosphorylated at S1387, phosphorylated at S1423, phosphorylated at S1497, phosphorylated at S1524, active} [Nucleus] => BRCA1/FANCJ (FANCJ {phosphorylated at S990}:BRCA1) [Nucleus] (association; PMID 15242590)
- FANCI [Nucleus] => FANCI {phosphorylated} [Nucleus] (catalysed by ATR {phosphorylated, active} [Nucleus], CHEK1 {phosphorylated, active} [Nucleus]; Link between cell cycle and activation of Fanconi pathway; PMID 18931676, 19686080)
- FANCA [Nucleus] => FANCA {phosphorylated} [Nucleus] (catalysed by CHEK1 {phosphorylated, active} [Nucleus], ATR {phosphorylated, active} [Nucleus]; Link between cell cycle and activation of Fanconi pathway; PMID 18931676, 19686080)
- FANCG [Nucleus] => FANCG {phosphorylated at S7} [Nucleus] (catalysed by CHEK1 {phosphorylated, active} [Nucleus], ATR {phosphorylated, active} [Nucleus]; Link between cell cycle and activation of Fanconi pathway; PMID 18931676, 19686080)
- FANCG {phosphorylated at S7} [Nucleus] + FANCA {phosphorylated} [Nucleus] => FANCA {phosphorylated}:FANCG {phosphorylated at S7} [Nucleus] (association)
- Intact_DNA gene [Nucleus] => Bbulky_adducts gene [Nucleus]
- Intact_DNA gene [Nucleus] => Intrastrand_crosslinks gene [Nucleus]
- Bbulky_adducts gene [Nucleus] => Interstrand_crosslinks_ICL gene [Nucleus] (catalysed by S phase [Nucleus]; Bulky adducts convert to ICL during DNA replication in S phase)
- Interstrand_crosslinks_ICL gene [Nucleus] => Stalled_replication_fork gene [Nucleus] (catalysed by S phase [Nucleus])
- Interstrand_crosslinks_ICL gene [Nucleus] => Fanconi_DNA_st1 gene [Nucleus] (several steps; reactionType:is.a)
- Stalled_replication_fork gene [Nucleus] => Fanconi_DNA_st1 gene [Nucleus] (several steps; reactionType:is.a)
- Intrastrand_crosslinks gene [Nucleus] => Stalled_replication_fork gene [Nucleus] (catalysed by S phase [Nucleus])
- Intrastrand_crosslinks gene [Nucleus] => Fanconi_DNA_st1 gene [Nucleus] (several steps; reactionType:is.a)
- FANCM [Nucleus] => FANCM {phosphorylated} [Nucleus] (catalysed by PLK1 {phosphorylated, active} [Nucleus]; FANCM is phosphorylated by PLK1 and ubiquitinated by beta-TRCP (in the SCF complex) in response to G2/M checkpoint. Phosphorylated FANCM is degraded and FANCONI pathway is inhibited during mitosis.; PMID 19270156, 19686080)
- TC-NER_DNA_st2 gene [Nucleus] => TC-NER_GG-NER_DNA_st3 gene [Nucleus] (modulated by FANCM [Nucleus], UBE2T {active} [Nucleus]; Link between Fanconi and NER; PMID 22615860)
- TC-NER_GG-NER_DNA_st3 gene [Nucleus] => TC-NER_GG-NER_DNA_st4 gene [Nucleus] + Modified 24-32 nucleotides fragment [Nucleus]
- MLH1:PMS2 [Nucleus] + ERCC1/XPF (ERCC1:XPF) [Nucleus] => ERCC1/PMS2/MLH1/XPF (PMS2:MLH1:XPF:ERCC1) [Nucleus] (association)
- FANCJ [Nucleus] + MLH1:PMS2 [Nucleus] => FANCJ:PMS2:MLH1 [Nucleus] (association; Link between MMR and Fanconi:; PMID 17581638)
- ERCC1 [Nucleus] + XPF [Nucleus] => ERCC1/XPF (ERCC1:XPF) [Nucleus] (association)
- EME1/MUS81/SNM1B (EME1:MUS81:SNM1B) [Nucleus] + MSH3:MSH2 [Nucleus] => EME1/MSH2/MSH3/MUS81/SNM1B (MSH3:MSH2:EME1:MUS81:SNM1B) [Nucleus] (association; catalysed by POLM [Nucleus])
- BRCA1 [Nucleus] => BRCA1 {phosphorylated at S308} [Nucleus] (catalysed by AURKA [Nucleus])
- BRCA1 {phosphorylated at S308} [Nucleus] + AURKA [Nucleus] => AURCA/BRCA1 (AURKA:BRCA1 {phosphorylated at S308}) [Nucleus] (association)
- FANCJ [Nucleus] => FANCJ {phosphorylated at S990} [Nucleus]
- BRCA1 [Nucleus] => BRCA1 {ubiquitinated} [Nucleus] (requires HSP90 [Nucleus]; HSP90 redirects BRCA1 to degradation, inhibits HR and G2/M chechpoint, increases sensitivity to cross-linking agents; PMID 22869732)
- FANCA [Nucleus] => FANCA [Nucleus] (requires HSP90 [Nucleus]; HSP90 redirects FANCA to degradation, inhibits Fanconi pathway and increases sensitivity to cross-linking agents; PMID 17327415)
- BRCA1 gene [Nucleus] => BRCA1 mRNA [Nucleus] (transcription; catalysed by BRIT1 [Nucleus], E2F1/BRIT1 (E2F1:BRIT1) [Nucleus]; p53 inhibits BRCA1 expression, this is a negative loop as response to the up-regulation and stabilization of p53 by BRCA1: BRIT1*/E2F1 complex activates BRCA1 and CHEK1 transcription during S-phase and G2/M checkpoints:; PMID 10884389, 12496474, 15220350, 18660752)
- BRCA1 mRNA [Nucleus] => BRCA1 [Nucleus] (translation)
- USP1 [Nucleus] => USP1 {phosphorylated} [Nucleus] (catalysed by CDK5 [Nucleus]; Stabilisation by phosphorylaton by CDK5; PMID 23589330)
- USP1 {phosphorylated} [Nucleus] + UAF1 [Nucleus] => UAF1:USP1 {phosphorylated} [Nucleus] (association)
- HEL308 [Nucleus] + POLQ [Nucleus] => POLQ:HEL308 [Nucleus] (association)
- USP1 gene [Nucleus] => USP1 mRNA [Nucleus] (transcription; modulated by G1 phase [Nucleus])
- USP1 mRNA [Nucleus] => USP1 {phosphorylated} [Nucleus] (translation)
- UBE2T {active} [Nucleus] => UBE2T {ubiquitinated at k91} [Nucleus] (catalysed by UBE2T {active} [Nucleus]; modulated by FANCL [Nucleus]; FANCL induces UBE2T auto-ubiquitination on Lys91 by this inactivating UBE2T. This is a negative loop:; PMID 19264559, 16916645)
- FANCB [Nucleus] + FANCL [Nucleus] + FAAP100 [Nucleus] => FAAP100/FANCB/FANCL (FANCB:FANCL:FAAP100) [Nucleus] (association)

Genes: BLM, HES1, PCNA, RFC1, RFC2, RFC3, RFC4, RFC5, POLE, POLE2, POLE3, POLE4, POLD1, POLD2, POLD3, POLD4, MSH3, MSH2, MLH1, PMS2, ERCC1, ERCC4, RPA2, BRCA2, BRIP1, PALB2, RPA1, RPA3, MRE11, RAD50, EME1, MUS81, DCLRE1B, FANCC, FANCF, FANCE, FANCB, FANCL, FAAP100, FAAP24, FANCM, FANCA, FANCG, FANCI, FANCD2, WDR48, POLN, POLQ, HELQ, BRCA1, AURKA, XRCC1, LIG3, SMARCAL1, E2F1, H2AX, RAD51, RAD51B, RAD51C, RAD51D, KAT5, CHTF18, POLK, MCPH1, NBN, FAAP20, USP1, APLF, ATM, ATR, CDK5, CHEK1, CHEK2, PRKDC, HSP90AA1, HSP90AB1, HSP90AA2P, HSP90B1, LIG1, PLK1, POLM, REV3L, REV1, TOP3A, UBE2T, WRN

Small molecules and drugs: Interstrand crosslinking agents*, Modified 24-32 nucleotides fragment, Topoisomerase inhibitors*, dNTPs

Outcomes and processes: G1 phase, Replication error, S phase